FGFR3 signaling in chondrocyte proliferation and terminal differentiation
Homo sapiens pathway, WikiPathways WP4767
Classified as: parathyroid hormone signaling pathway; chondrocyte; Muenke Syndrome; thyroid hormone signaling pathway; fibroblast growth factor signaling pathway

Taken from Achondroplasia: Development, Pathenogenesis, and Therapy by Ornitz DM, Legeai-Mallet L.

Signaling pathways in the postnatal growth plate.
During endochondral bone development, FGF9 and FGF18, derived from the perichondrium and surrounding tissue, signal to FGFR3 in chondrocytes. The balance of chondrocyte proliferation and differentiation is controlled by crosstalk of several signaling pathways. Expression of FGFR3 is enhanced by thyroid hormone (T3/3,3',5'-Triiodothyronine) and suppressed by PTHLH (member of the parathyroid hormone family). FGFR3 signaling results in increased expression of Snail1 (encoded by SNAI1), which is required for activation of STAT1 and MAPK signaling (ERK1/2 and p38 branches). Signaling from PTHLH, IHH and BMPs antagonizes the suppression of chondrocyte proliferation by FGFR3. Both FGFR3 and PTHLH function to suppress chondrocyte differentiation and antagonize the action of Wnt signaling, which promotes differentiation. FGFR3 negatively regulates the autophagy protein, ATG5. Activation of downstream signals: PP2a (encoded by PPP2CA) regulates p107 (encoded by RBL1) activation, and STAT1 regulates p21Waf1/Cip1 (encoded by CKDN1A) activation. Both function to suppress chondrocyte proliferation. Activation of the MAPKs, ERK1, and ERK2, regulate Sox9 expression, which functions to suppress chondrocyte terminal differentiation and endochondral ossification.

Linked with a dotted arrow to the GeneProduct nodes are diseases caused by mutation in the respective gene.

Protein phosphorylation sites were added based on information from PhosphoSitePlus (R), www.phosphosite.org.

Steps of the pathway (the order is not curated; it follows the arrows of the diagram):
1. Produced by prehypertrophic and hypertrophic chondrocytes leads to IHH
2. IHH leads to Acrocapitofemoral dysplasia; Brachydactyly, type A1; Syndactyly Lueken type (dashed line)
3. IHH leads to PTHLH
4. IHH leads to Chondrocyte proliferation
5. PTHLH leads to PTH1R
6. PTHLH binds PTH1R
7. PTHLH leads to Brachydactyly, type E2 (dashed line)
8. PTH1R leads to Chondrodysplasia, Blomstrand type; Eiken syndrome; Metaphyseal chondrodysplasia, Murk Jansen type (dashed line)
9. PTH1R inhibits IHH
10. PTH1R inhibits Chondrocyte differentiation
11. PTH1R inhibits FGFR3
12. PTH1R is converted to Chondrocyte proliferation
13. FGFR3 is converted to PPP2CA
14. FGFR3 inhibits Wnt
15. FGFR3 leads to STAT1
16. FGFR3 leads to Thanatophoric dysplasia, type I; Thanatophoric dysplasia, type II; SADDAN; Achondroplasia; Hypochondroplasia; CATSHL syndrome; Crouzon syndrome with acanthosis nigricans; Muenke syndrome; LADD syndrome (dashed line)
17. FGFR3 is converted to (MAPK12, MAPK14, MAPK11, MAPK13) (inhibited by NPR2)
18. FGFR3 is converted to RAF1 (inhibited by NPR2)
19. FGFR3 inhibits ATG5
20. Wnt leads to Chondrocyte differentiation
21. STAT1 leads to CDKN1A [nucleus]
22. CDKN1A [nucleus] inhibits Chondrocyte proliferation
23. (MAPK12, MAPK14, MAPK11, MAPK13) is converted to SOX9 [nucleus]
24. SOX9 [nucleus] inhibits Chondrocyte differentiation
25. RAF1 is converted to (MAP2K1, MAP2K2)
26. (MAP2K1, MAP2K2) is converted to (MAPK1, MAPK3)
27. (MAPK1, MAPK3) is converted to SOX9 [nucleus]
28. ATG5 is converted to Autophagy
29. RBL1 {P at Thr369, P at Ser975, P at Ser640, P at Ser964} is converted to RBL1 [nucleus] (catalysed by PPP2CA)
30. RBL1 [nucleus] inhibits Chondrocyte proliferation
31. (BMP2, BMP4) leads to Chondrocyte proliferation
32. BMP2 leads to Brachydactyly, type A2 (dashed line)
33. (FGF18, FGF9) is converted to FGFR3
34. FGF9 leads to Multiple synostoses syndrome 3 (dashed line)
35. SNAI1 leads to STAT1
36. SNAI1 is converted to (MAPK12, MAPK14, MAPK11, MAPK13)
37. SNAI1 is converted to RAF1
38. CNP is converted to NPR2
39. NPR2 leads to OMIM:602875 Acromesomelic dysplasia, Maroteaux type; OMIM:615923 Epiphyseal chondrodysplasia, Miura type (dashed line)
40. 3,3',5'-Triiodothyronine leads to THRA
41. THRA is converted to FGFR3

Gene products (27): THRA, PTH1R, MAPK12, SNAI1, MAPK14, PTHLH, FGF18, FGF9, MAPK11, STAT1, ATG5, IHH, BMP2, RAF1, MAPK13, FGFR3, NPR2, CNP, BMP4, SOX9, RBL1, CDKN1A, PPP2CA, MAP2K1, MAP2K2, MAPK1, MAPK3

Small molecules: 3,3',5'-Triiodothyronine (CHEBI:11684)

Diagram labels: Hypertrophic chondrocytes; Pre-hypertrophic chondrocytes; Proliferating chondrocytes; Reserve chondrocytes; Perichondrium/periosteum
References:
- Ornitz DM et al. (2017) Achondroplasia: Development, pathogenesis, and therapy. Dev Dyn. PMID 27987249
- Hornbeck PV et al. (2015) PhosphoSitePlus, 2014: mutations, PTMs and recalibrations. Nucleic Acids Res. PMID 25514926